Organism: Bacillus subtilis subsp. subtilis str. 168
Source: RegPrecise 3
Regulator type: Transcription factor
Regulation mode: activator
Size: 4 genes in 3 operons
Method: comparative genomics reconstruction; positions are relative to the first gene's start codon

Regulated operons:
- maeN. Site: TTAATTTAATT-(9)-TTTTTTAACTT at -96 (score 7.3). Genes: maeN (BSU31580): Malate Na(+) symporter.
- yflS. Site: TTTTTTAATTA-(9)-TTTATTAACTT at -91 (score 5.2). Genes: yflS (BSU07570): Putative malate transporter.
- ywkA-ywkB. Site: AATTTAAATAA-(10)-AAATTAAGTAA at -156 (score -1). Genes: ywkA (BSU37050): NAD-dependent malate dehydrogenase (EC 1.1.1.38); ywkB (BSU37040): Malate permease.

Regulon: MalR regulon
Biological process: Malate utilization
Effector: MalK, sensor histidine kinase (malate)
Regulator family: CitB
Regulator locus tag: BSU31530
Regulog: MalR - Bacillales
